6-formylindolo(3,2-b)carbazole (part 1 of 2)
Homo sapiens, Comparative Toxicogenomics Database, MeSH C111855

6-formylindolo(3,2-b)carbazole results in increased expression of mRNA:
- AHRR, CCL1, CDX2, CYP1B1, IL1B (PMID 27783115)
- C9orf72, PON2, SOD1, TARDBP (PMID 28476168)
- AREG, EREG, PDGFA (PMID 23625689)
- AHR, CYP1A2 (PMID 35093429)
- ARTN, TSLP (PMID 39923831)
- CYP1A1, PTGS2 (PMID 18938131)
- DNMT3A (PMID 31626383)
- GPX3 (PMID 25431849)
- IDO1 (PMID 18694728)
- UGT1A1 (PMID 23950218)

6-formylindolo(3,2-b)carbazole affects the expression of mRNA:
- CCR6, IL17A, IL23R, RORC, TBX21 (PMID 25045206)

6-formylindolo(3,2-b)carbazole results in decreased expression of protein:
- CD83, CD86 (PMID 27783115)
- AHR (PMID 37217010)

6-formylindolo(3,2-b)carbazole results in increased activity of protein:
- CASP3 (PMID 28289825)
- CYP1A1 (PMID 22867086)
- UGT1A1 (PMID 23950218)

6-formylindolo(3,2-b)carbazole affects the expression of protein:
- IL17A, IL22 (PMID 25045206)
- IFNG (PMID 24749687)

6-formylindolo(3,2-b)carbazole results in decreased expression of mRNA:
- AHR (PMID 22762504)
- CYP1A1 (PMID 31626383)

6-formylindolo(3,2-b)carbazole results in increased localization of protein:
- AHR, ARNT (PMID 21756928)

6-formylindolo(3,2-b)carbazole results in increased expression of:
- CYP1A1 (PMID 27869817)
- CYP1B1 (PMID 27697457)

6-formylindolo(3,2-b)carbazole affects the phosphorylation of protein:
- STAT3, STAT5A (PMID 25045206)

6-formylindolo(3,2-b)carbazole affects the localization of protein:
- AHR (PMID 22762504)

6-formylindolo(3,2-b)carbazole binds to protein:
- AHR (PMID 25329374)

6-formylindolo(3,2-b)carbazole results in increased expression of protein:
- CYP1A1 (PMID 22762504)

6-formylindolo(3,2-b)carbazole results in increased methylation of promoter:
- CYP1A1 (PMID 31626383)

Interactions in context:
- 2-methyl-2H-pyrazole-3-carboxylic acid (2-methyl-4-o-tolylazophenyl)amide inhibits the reaction [6-formylindolo(3,2-b)carbazole results in decreased expression of AHR protein] (PMID 37217010)
- 6-formylindolo(3,2-b)carbazole binds to and results in increased activity of AHR protein (PMID 20132803)
- 6-formylindolo(3,2-b)carbazole inhibits the reaction [Resveratrol results in increased expression of AHR mRNA] (PMID 22762504)
- 6-formylindolo(3,2-b)carbazole promotes the reaction [AHR protein binds to CYP1B1 promoter] (PMID 28476168)
- 6-formylindolo(3,2-b)carbazole promotes the reaction [AHR protein binds to TARDBP promoter] (PMID 28476168)
- 6-formylindolo(3,2-b)carbazole promotes the reaction [Resveratrol affects the localization of AHR protein] (PMID 22762504)
- 6-formylindolo(3,2-b)carbazole promotes the reaction [TNF promotes the reaction [AHR protein binds to SUV39H1 protein]] (PMID 31676321)
- acteoside promotes the reaction [6-formylindolo(3,2-b)carbazole results in increased localization of AHR protein] (PMID 21756928)
- AHR mutant form inhibits the reaction [6-formylindolo(3,2-b)carbazole promotes the reaction [Resveratrol results in increased expression of CXCL8 mRNA]] (PMID 22762504)
- AHR mutant form inhibits the reaction [6-formylindolo(3,2-b)carbazole promotes the reaction [Resveratrol results in increased expression of CXCL8 protein]] (PMID 22762504)
- AHR mutant form inhibits the reaction [6-formylindolo(3,2-b)carbazole results in increased expression of CYP1A1 mRNA] (PMID 22762504)
- AHR mutant form inhibits the reaction [Resveratrol promotes the reaction [6-formylindolo(3,2-b)carbazole results in increased expression of CYP1A1 mRNA]] (PMID 22762504)
- AHR protein affects the reaction [6-formylindolo(3,2-b)carbazole inhibits the reaction [IL6 protein results in increased expression of CLDN2 protein]] (PMID 29680209)
- ARNT protein affects the reaction [6-formylindolo(3,2-b)carbazole results in decreased expression of AHR protein] (PMID 37217010)
- benzyloxycarbonylleucyl-leucyl-leucine aldehyde inhibits the reaction [6-formylindolo(3,2-b)carbazole results in decreased expression of AHR protein] (PMID 37217010)
- polydatin promotes the reaction [6-formylindolo(3,2-b)carbazole results in increased localization of AHR protein] (PMID 21756928)
- Quercetin inhibits the reaction [6-formylindolo(3,2-b)carbazole results in increased localization of AHR protein] (PMID 21756928)
- Resveratrol promotes the reaction [6-formylindolo(3,2-b)carbazole results in increased localization of AHR protein] (PMID 21756928)
- Rutin promotes the reaction [6-formylindolo(3,2-b)carbazole results in increased localization of AHR protein] (PMID 21756928)
- CL 075 promotes the reaction [6-formylindolo(3,2-b)carbazole results in increased expression of AHRR mRNA] (PMID 27783115)
- 6-formylindolo(3,2-b)carbazole inhibits the reaction [Testosterone results in increased expression of AR mRNA] (PMID 31586605)
- Quercetin promotes the reaction [6-formylindolo(3,2-b)carbazole results in increased localization of ARNT protein] (PMID 21756928)
- [6-formylindolo(3,2-b)carbazole co-treated with TNF protein] results in increased expression of ATG5 mRNA (PMID 31676321)
- [6-formylindolo(3,2-b)carbazole co-treated with TNF protein] results in increased expression of ATG7 mRNA (PMID 31676321)
- [6-formylindolo(3,2-b)carbazole co-treated with TNF protein] results in increased expression of BECN1 protein (PMID 31676321)
- 6-formylindolo(3,2-b)carbazole inhibits the reaction [TNF protein results in increased cleavage of CASP3 protein] (PMID 31676321)
- 6-formylindolo(3,2-b)carbazole promotes the reaction [Lipopolysaccharides results in increased expression of CCL1 mRNA] (PMID 27783115)
- 6-formylindolo(3,2-b)carbazole inhibits the reaction [Lipopolysaccharides results in increased expression of CCL4 mRNA] (PMID 27783115)
- 6-formylindolo(3,2-b)carbazole inhibits the reaction [Poly I-C results in increased expression of CCL4 mRNA] (PMID 27783115)
- [Lipopolysaccharides co-treated with 6-formylindolo(3,2-b)carbazole] results in decreased expression of CCR7 protein (PMID 27783115)
- 6-formylindolo(3,2-b)carbazole affects the reaction [Lipopolysaccharides affects the expression of CD80 protein] (PMID 24749687)
- 6-formylindolo(3,2-b)carbazole affects the reaction [Lipopolysaccharides affects the expression of CD86 protein] (PMID 24749687)
- [Lipopolysaccharides co-treated with 6-formylindolo(3,2-b)carbazole] results in decreased expression of CD86 protein (PMID 27783115)
- 6-formylindolo(3,2-b)carbazole inhibits the reaction [IL6 protein results in increased expression of CDX2 protein] (PMID 29680209)
- 6-formylindolo(3,2-b)carbazole promotes the reaction [CL 075 results in increased expression of CDX2 mRNA] (PMID 27783115)
- [Lipopolysaccharides co-treated with 6-formylindolo(3,2-b)carbazole] results in increased expression of CDX2 mRNA (PMID 27783115)
- [Poly I-C co-treated with 6-formylindolo(3,2-b)carbazole] results in increased expression of CDX2 mRNA (PMID 27783115)
- 6-formylindolo(3,2-b)carbazole inhibits the reaction [IL6 protein results in increased expression of CLDN2 mRNA] (PMID 29680209)
- 6-formylindolo(3,2-b)carbazole inhibits the reaction [IL6 protein results in increased expression of CLDN2 protein] (PMID 29680209)
- 6-formylindolo(3,2-b)carbazole promotes the reaction [Resveratrol results in increased expression of CXCL8 mRNA] (PMID 22762504)
- 6-formylindolo(3,2-b)carbazole promotes the reaction [Resveratrol results in increased expression of CXCL8 protein] (PMID 22762504)
- 2-methyl-2H-pyrazole-3-carboxylic acid (2-methyl-4-o-tolylazophenyl)amide inhibits the reaction [6-formylindolo(3,2-b)carbazole results in increased activity of CYP1A1 protein] (PMID 30779469, 30793600, 31586605)
- 2-methyl-2H-pyrazole-3-carboxylic acid (2-methyl-4-o-tolylazophenyl)amide inhibits the reaction [6-formylindolo(3,2-b)carbazole results in increased expression of CYP1A1 mRNA] (PMID 29724254)
- [2-methyl-2H-pyrazole-3-carboxylic acid (2-methyl-4-o-tolylazophenyl)amide results in decreased activity of CYP1A1 protein] which results in decreased metabolism of 6-formylindolo(3,2-b)carbazole (PMID 30793600)
- 3'-methoxy-4'-nitroflavone inhibits the reaction [6-formylindolo(3,2-b)carbazole results in increased expression of CYP1A1 protein] (PMID 28289825)
- 6-formylindolo(3,2-b)carbazole inhibits the reaction [TNF protein results in decreased expression of CYP1A1 protein] (PMID 31676321)
- [6-formylindolo(3,2-b)carbazole results in increased methylation of CYP1A1 promoter] which results in decreased expression of CYP1A1 mRNA (PMID 31626383, 31626383)
- Acetylcysteine affects the reaction [Curcumin affects the reaction [6-formylindolo(3,2-b)carbazole results in increased activity of CYP1A1 protein]] (PMID 27041069)
- Acetylcysteine inhibits the reaction [2-methyl-2H-pyrazole-3-carboxylic acid (2-methyl-4-o-tolylazophenyl)amide inhibits the reaction [6-formylindolo(3,2-b)carbazole results in increased activity of CYP1A1 protein]] (PMID 30793600)
- Acetylcysteine inhibits the reaction [sodium arsenite inhibits the reaction [6-formylindolo(3,2-b)carbazole results in increased expression of CYP1A1 mRNA]] (PMID 26535918)
- Buthionine Sulfoximine affects the reaction [Curcumin affects the reaction [6-formylindolo(3,2-b)carbazole results in increased activity of CYP1A1 protein]] (PMID 27041069)
- Buthionine Sulfoximine inhibits the reaction [6-formylindolo(3,2-b)carbazole results in increased expression of CYP1A1 mRNA] (PMID 26535918)
- Buthionine Sulfoximine promotes the reaction [2-methyl-2H-pyrazole-3-carboxylic acid (2-methyl-4-o-tolylazophenyl)amide inhibits the reaction [6-formylindolo(3,2-b)carbazole results in increased activity of CYP1A1 protein]] (PMID 30793600)
- Buthionine Sulfoximine promotes the reaction [sodium arsenite inhibits the reaction [6-formylindolo(3,2-b)carbazole results in increased expression of CYP1A1 mRNA]] (PMID 26535918)
- CL 075 promotes the reaction [6-formylindolo(3,2-b)carbazole results in increased expression of CYP1A1 mRNA] (PMID 27783115)
- Curcumin affects the reaction [6-formylindolo(3,2-b)carbazole results in increased activity of CYP1A1 protein] (PMID 27041069)
- Curcumin affects the reaction [6-formylindolo(3,2-b)carbazole results in increased expression of CYP1A1 mRNA] (PMID 27041069)
- Curcumin inhibits the reaction [6-formylindolo(3,2-b)carbazole results in increased activity of CYP1A1 protein] (PMID 22867086)
- Curcumin promotes the reaction [6-formylindolo(3,2-b)carbazole results in increased expression of CYP1A1 mRNA] (PMID 22867086)
- Decitabine affects the reaction [Curcumin affects the reaction [6-formylindolo(3,2-b)carbazole results in increased expression of CYP1A1 mRNA]] (PMID 27041069)
- Decitabine promotes the reaction [6-formylindolo(3,2-b)carbazole results in increased expression of CYP1A1 mRNA] (PMID 27041069)
- Dexlansoprazole inhibits the reaction [6-formylindolo(3,2-b)carbazole results in increased expression of CYP1A1 mRNA] (PMID 39832710)
- Dexlansoprazole inhibits the reaction [6-formylindolo(3,2-b)carbazole results in increased expression of CYP1A1 protein] (PMID 39832710)
- diphenyleneiodonium inhibits the reaction [sodium arsenite promotes the reaction [6-formylindolo(3,2-b)carbazole results in increased expression of CYP1A1 mRNA]] (PMID 26535918)
- [Estradiol co-treated with 6-formylindolo(3,2-b)carbazole] results in increased activity of CYP1A1 protein (PMID 30779469)
- Hydrogen Peroxide promotes the reaction [6-formylindolo(3,2-b)carbazole results in increased expression of CYP1A1 mRNA] (PMID 26535918)
- Lipopolysaccharides promotes the reaction [6-formylindolo(3,2-b)carbazole results in increased expression of CYP1A1 mRNA] (PMID 27783115)
- [Methionine co-treated with 6-formylindolo(3,2-b)carbazole] results in increased methylation of CYP1A1 promoter (PMID 31626383)
- [[Methionine co-treated with 6-formylindolo(3,2-b)carbazole] results in increased methylation of CYP1A1 promoter] which results in decreased expression of CYP1A1 mRNA (PMID 31626383, 31626383)
- NFE2L2 promotes the reaction [sodium arsenite promotes the reaction [6-formylindolo(3,2-b)carbazole results in increased expression of CYP1A1 mRNA]] (PMID 26535918)
- NOX4 inhibits the reaction [6-formylindolo(3,2-b)carbazole results in increased expression of CYP1A1 mRNA] (PMID 26535918)
- NOX4 promotes the reaction [sodium arsenite inhibits the reaction [6-formylindolo(3,2-b)carbazole results in increased expression of CYP1A1 mRNA]] (PMID 26535918)
- octylmethoxycinnamate promotes the reaction [6-formylindolo(3,2-b)carbazole results in increased expression of CYP1A1 mRNA] (PMID 32603427)
- Poly I-C promotes the reaction [6-formylindolo(3,2-b)carbazole results in increased expression of CYP1A1 mRNA] (PMID 27783115)
- Quercetin inhibits the reaction [6-formylindolo(3,2-b)carbazole results in increased activity of CYP1A1 protein] (PMID 22867086)
- Quercetin promotes the reaction [6-formylindolo(3,2-b)carbazole results in increased expression of CYP1A1 mRNA] (PMID 22867086)
- Resveratrol inhibits the reaction [6-formylindolo(3,2-b)carbazole results in increased activity of CYP1A1 protein] (PMID 22867086)
- Resveratrol promotes the reaction [6-formylindolo(3,2-b)carbazole results in increased expression of CYP1A1 mRNA] (PMID 22762504, 22867086)
- sodium arsenite inhibits the reaction [6-formylindolo(3,2-b)carbazole results in increased expression of CYP1A1 mRNA] (PMID 26535918)
- sodium arsenite inhibits the reaction [6-formylindolo(3,2-b)carbazole results in increased expression of CYP1A1 protein] (PMID 26535918)
- sodium arsenite promotes the reaction [6-formylindolo(3,2-b)carbazole results in increased expression of CYP1A1 mRNA] (PMID 26535918)
- [sodium arsenite results in increased abundance of 6-formylindolo(3,2-b)carbazole] which results in increased expression of CYP1A1 mRNA (PMID 26535918)
- [sodium arsenite results in increased abundance of 6-formylindolo(3,2-b)carbazole] which results in increased expression of CYP1A1 protein (PMID 26535918)
- trichostatin A affects the reaction [Curcumin affects the reaction [6-formylindolo(3,2-b)carbazole results in increased expression of CYP1A1 mRNA]] (PMID 27041069)
- trichostatin A promotes the reaction [6-formylindolo(3,2-b)carbazole results in increased expression of CYP1A1 mRNA] (PMID 27041069)
- alpha-naphthoflavone inhibits the reaction [6-formylindolo(3,2-b)carbazole results in increased expression of CYP1B1 mRNA] (PMID 29146461)
- CL 075 promotes the reaction [6-formylindolo(3,2-b)carbazole results in increased expression of CYP1B1 mRNA] (PMID 27783115)
- octylmethoxycinnamate promotes the reaction [6-formylindolo(3,2-b)carbazole results in increased expression of CYP1B1 mRNA] (PMID 32603427)
- [Methionine co-treated with 6-formylindolo(3,2-b)carbazole] results in increased expression of DNMT3A mRNA (PMID 31626383)
- 6-formylindolo(3,2-b)carbazole inhibits the reaction [IL6 protein results in increased expression of HNF1A protein] (PMID 29680209)
- 6-formylindolo(3,2-b)carbazole affects the reaction [Lipopolysaccharides affects the expression of IL10 protein] (PMID 24749687)
- 6-formylindolo(3,2-b)carbazole inhibits the reaction [CL 075 results in increased expression of IL12A mRNA] (PMID 27783115)
- 6-formylindolo(3,2-b)carbazole inhibits the reaction [Lipopolysaccharides results in increased expression of IL12A mRNA] (PMID 27783115)
- 6-formylindolo(3,2-b)carbazole inhibits the reaction [Poly I-C results in increased expression of IL12A mRNA] (PMID 27783115)
- 6-formylindolo(3,2-b)carbazole affects the reaction [Lipopolysaccharides affects the expression of IL1B protein] (PMID 24749687)
- 6-formylindolo(3,2-b)carbazole promotes the reaction [CL 075 results in increased expression of IL1B mRNA] (PMID 27783115)
- 6-formylindolo(3,2-b)carbazole promotes the reaction [Lipopolysaccharides results in increased expression of IL1B mRNA] (PMID 27783115)
- 6-formylindolo(3,2-b)carbazole promotes the reaction [Poly I-C results in increased expression of IL1B mRNA] (PMID 27783115)
- 6-formylindolo(3,2-b)carbazole affects the reaction [Lipopolysaccharides affects the expression of IL23A protein] (PMID 24749687)
- 6-formylindolo(3,2-b)carbazole affects the reaction [Lipopolysaccharides affects the expression of IL6 protein] (PMID 24749687)
- 6-formylindolo(3,2-b)carbazole inhibits the reaction [Testosterone results in increased expression of KLK2 mRNA] (PMID 31586605)
- 6-formylindolo(3,2-b)carbazole inhibits the reaction [Testosterone results in increased expression of KLK3 mRNA] (PMID 31586605)
- 6-formylindolo(3,2-b)carbazole inhibits the reaction [Testosterone results in increased expression of KLK3 protein] (PMID 31586605)
- [[MAOA protein results in decreased amination of tryptamine] which results in increased chemical synthesis of indole-3-acetaldehyde] which results in increased chemical synthesis of 6-formylindolo(3,2-b)carbazole (PMID 26686552)
- MAOA protein results in increased chemical synthesis of 6-formylindolo(3,2-b)carbazole (PMID 26686552)
- Glutathione inhibits the reaction [MAOB protein results in increased chemical synthesis of 6-formylindolo(3,2-b)carbazole] (PMID 26686552)
